Organism: Desulfitobacterium hafniense (strain DSM 10664 / DCB-2)

Member: Pyridoxal 5'-phosphate synthase subunit PdxS, gene pdxS (Dhaf_1077), UniProt B8FZR3, EC 4.3.3.6
  aldehydo-D-ribose 5-phosphate + D-glyceraldehyde 3-phosphate + L-glutamine = pyridoxal 5'-phosphate + L-glutamate + phosphate + 3 H2O + H(+) [RHEA:31507]
  Function: Catalyzes the formation of pyridoxal 5'-phosphate from ribose 5-phosphate (RBP), glyceraldehyde 3-phosphate (G3P) and ammonia. The ammonia is provided by the PdxT subunit. Can also use ribulose 5-phosphate and dihydroxyacetone phosphate as substrates, resulting from enzyme-catalyzed isomerization of RBP and G3P, respectively.
  Evidence for the pathway: by sequence model
Member: Pyridoxal 5'-phosphate synthase subunit PdxT, gene pdxT (Dhaf_1078), UniProt B8FZR4, EC 4.3.3.6, 3.5.1.2
  aldehydo-D-ribose 5-phosphate + D-glyceraldehyde 3-phosphate + L-glutamine = pyridoxal 5'-phosphate + L-glutamate + phosphate + 3 H2O + H(+) [RHEA:31507]
  L-glutamine + H2O = L-glutamate + NH4(+) [RHEA:15889]
  Function: Catalyzes the hydrolysis of glutamine to glutamate and ammonia as part of the biosynthesis of pyridoxal 5'-phosphate. The resulting ammonia molecule is channeled to the active site of PdxS.
  Evidence for the pathway: by sequence model

Pathway: pyridoxal 5'-phosphate biosynthesis (cofactor biosynthesis) in Desulfitobacterium hafniense (strain DSM 10664 / DCB-2).
